tmpoa (ZFIN:ZDB-GENE-030131-6003)
Organism: Danio rerio
Type: Gene Ontology causal activity model

Annotated activities:
- tmpoa has chromatin binding [direct assay: PMID 12734396]
- tmpoa acts causally upstream of or within mitotic nuclear membrane reassembly [direct assay: PMID 12734396]
Other statements:
- tmpoa (located in condensed chromosome) [direct assay: PMID 12734396]
- tmpoa (located in membrane) [direct assay: PMID 12734396]
- tmpoa (located in nuclear outer membrane-endoplasmic reticulum membrane network) [direct assay: PMID 12734396]